# Telmapitant (USAN/INN)
KEGG drug D10391

Properties:
Formula: C24H23F6N3O3
Exact mass: 515.1644
Mol weight: 515.45

Efficacy:
Anti-emetic, Neurokinin NK1 antagonist

Targets:
TACR1 (NK1R)

Pathways of the targets:
Neuroactive ligand-receptor interaction (hsa04080)

Classification:
Target-based classification of drugs > G Protein-coupled receptors > Rhodopsin family > Tachykinin > TACR1 (NK1R)

Cross-references:
CAS: 552292-58-7
PubChem: 172232484
